EC 1.14.14.43, (methylsulfanyl)alkanaldoxime N-monooxygenase (SABIO-RK enzyme)
Other names: (methylthio)alkanaldoxime N-monooxygenase
Class: Oxidoreductases > Acting on paired donors with incorporation of molecular oxygen > With reduced flavin or flavoprotein as one donor, and incorporation of one atom of oxygen

Reactions measured:
- H+ + L-Cysteine + NADPH + O2 + 3-Indoleacetaldoxime <-> 2 H2O + NADP+ + S-(Indolylmethylthiohydroximoyl)-L-cysteine
- H+ + NADPH + O2 + 2-Mercaptoethanol + 4-Hydroxyphenylacetaldoxime <-> 2 H2O + NADP+ + S-Mercaptoyl-4-hydroxyphenylacetaldoxime
- H+ + NADPH + O2 + 2-Mercaptoethanol + Phenylacetaldoxime <-> 2 H2O + NADP+ + S-Mercaptoyl-phenylacetaldoxime
- H+ + NADPH + O2 + 2-Mercaptoethanol + 3-Indoleacetaldoxime <-> 2 H2O + NADP+ + S-Mercaptoyl-indole-3-acetaldoxime
- H+ + L-Cysteine + NADPH + O2 + 4-Hydroxyphenylacetaldoxime <-> 2 H2O + NADP+ + S-(Hydroxyphenylacetothiohydroximoyl)-L-cysteine
- H+ + L-Cysteine + NADPH + O2 + Phenylacetaldoxime <-> 2 H2O + NADP+ + S-(Phenylacetothiohydroximoyl)-L-cysteine